Outer capsid protein VP4 (UniProt P0C6Y8, HMDBP14427); also called Hemagglutinin

Organism: Porcine rotavirus (serotype 3 / strain CRW-8)
Specific function: Spike-forming protein that mediates virion attachment to the host epithelial cell receptors and plays a major role in cell penetration, determination of host range restriction and virulence. Rotavirus attachment and entry into the host cell probably involves multiple sequential contacts between the outer capsid proteins VP4 and VP7, and the cell receptors. It is subsequently lost, together with VP7, following virus entry into the host cell. Following entry into the host cell, low intracellular or intravesicular Ca(2+) concentration probably causes the calcium-stabilized VP7 trimers to dissociate from the virion. This step is probably necessary for the membrane-disrupting entry step and the release of VP4, which is locked onto the virion by VP7. During the virus exit from the host cell, VP4 seems to be required to target the newly formed virions to the host cell lipid rafts.Forms the spike 'foot' and 'body' and acts as a membrane permeabilization protein that mediates release of viral particles from endosomal compartments into the cytoplasm. During entry, the part of VP5* that protrudes from the virus folds back on itself and reorganizes from a local dimer to a trimer. This reorganization may be linked to membrane penetration by exposing VP5* hydrophobic region. In integrin-dependent strains, VP5* targets the integrin heterodimer ITGA2/ITGB1 for cell attachment.Forms the head of the spikes and mediates the recognition of specific host cell surface glycans. It is the viral hemagglutinin and an important target of neutralizing antibodies. In sialic acid-dependent strains, VP8* binds to host cell sialic acid, most probably a ganglioside, providing the initial contact. In some other strains, VP8* mediates the attachment to histo-blood group antigens (HBGAs) for viral entry.
Domains: Rota_VP4_MID (PF17477), VP4_helical (PF17478), VP4_haemagglut (PF00426)

Gene Ontology:
Biological process: viral entry via permeabilization of inner membrane; permeabilization of host organelle membrane involved in viral entry into host cell; virion attachment to host cell
Cellular component: host cytoskeleton; host cell rough endoplasmic reticulum; host cell endoplasmic reticulum-Golgi intermediate compartment; viral outer capsid; host cell plasma membrane; membrane

References:
PMID 16575520, PMID 11907248, PMID 17306299, PMID 8395121